TKFC (Homo sapiens): relations recorded in HumanCyc
Pathway Commons derived these pairs by rule from the database's reactions. Any PMIDs belong to those reactions, and may not test the pair.

TKFC catalyses a step that follows the step catalysed by FLAD1 [PMID 3034893, 4688871].
TKFC catalyses a step that precedes the step catalysed by AK1 [PMID 4688871]; AK2 [PMID 4688871]; AK3 [PMID 4688871]; AK4 [PMID 4688871]; AK5 [PMID 4688871, 10215863]; AK7 [PMID 4688871]; AK8 [PMID 4688871]; AMPD1 [PMID 4688871]; AMPD2 [PMID 4688871, 7646062, 15646034]; AMPD3 [PMID 4688871]; GAPDH [PMID 183598, 2793178, 3170585, 4688871, 7144574, 10714828 and 7 more]; GAPDHS [PMID 183598, 2793178, 3170585, 4688871, 7144574, 10714828 and 8 more]; GNPAT [PMID 4688871, 9536089]; GPD1 [PMID 3943520, 4688871, 7772607, 16460752]; NT5C1A [PMID 4688871, 8967393, 11133996]; NT5C1B [PMID 4688871]; NT5C2 [PMID 4688871]; NT5C3A [PMID 4688871]; NT5E [PMID 4688871]; TALDO1 [PMID 4688871, 8300619, 10869557, 11283793, 13093749, 15877206 and 8 more].
TKFC controls consumption of FAD(3-) [PMID 4688871]; dihydroxyacetone [PMID 4688871].
TKFC controls production of adenosine 5'-monophosphate(2-) [PMID 4688871]; glycerone phosphate(2-) [PMID 4688871]; riboflavin cyclic 4',5'-phosphate [PMID 4688871].